paromamine 6'-oxidase
Rhea reaction RHEA:34035

Enzyme classification: EC 1.1.3.43, paromamine 6'-oxidase
Equation: paromamine + O2 = 6'-oxoparomamine + H2O2
Participants:
- paromamine [paromamine(3+)]: CHEBI:65015; formula C12H28N3O7, charge 3; SMILES [NH3+][C@H]1[C@@H](O[C@H]2[C@H](O)[C@@H](O)[C@H]([NH3+])C[C@@H]2[NH3+])O[C@H](CO)[C@@H](O)[C@@H]1O
- O2 [dioxygen]: CHEBI:15379; formula O2, charge 0; SMILES O=O
- 6'-oxoparomamine [6'-oxoparomamine(3+)]: CHEBI:65016; formula C12H26N3O7, charge 3; SMILES [NH3+][C@H]1[C@@H](O[C@H]2[C@H](O)[C@@H](O)[C@H]([NH3+])C[C@@H]2[NH3+])O[C@H](C=O)[C@@H](O)[C@@H]1O
- H2O2 [hydrogen peroxide]: CHEBI:16240; formula H2O2, charge 0; SMILES OO
Reaction SMILES (left to right): [NH3+][C@H]1[C@@H](O[C@H]2[C@H](O)[C@@H](O)[C@H]([NH3+])C[C@@H]2[NH3+])O[C@H](CO)[C@@H](O)[C@@H]1O.O=O>>[NH3+][C@H]1[C@@H](O[C@H]2[C@H](O)[C@@H](O)[C@H]([NH3+])C[C@@H]2[NH3+])O[C@H](C=O)[C@@H](O)[C@@H]1O.[H]OO[H]
Status: approved, chemically balanced.
Cross-references: MetaCyc RXN-13165; KEGG R08896

Enzymes curated in Swiss-Prot (1 proteins, 1 organisms):
- Streptomyces fradiae (Streptomyces roseoflavus): neoG, Paromamine 6'-oxidase (Q53U15; experimental; PMID:17206729, PMID:21689223)

Literature: PMID:18408324, PMID:21689223, PMID:17206729
